Organism: Homo sapiens

Complexes listed under this subunit:
- [this subunit] x6 [PDB; PDB:6l93, PDB:8gf9, PDB:8ycp, PDB:8gfa, PDB:8x94, PDB:8gf8, PDB:9p6b, PDB:8jqr]

Subunit: TRPV1